Listeria monocytogenes 10403S: enzymatic reactions outside pathways, EC 1.11

Source: 10403s_RastCyc

Reactions:
- 2 [protein]-L-cysteine + an organic hydroperoxide <=> a protein disulfide + H2O + an alcohol (EC 1.11.1.15; 1.11.1.15-RXN)
   enzyme: Thiol peroxidase, Tpx-type (EC 1.11.1.15), encoded by LMRG_01384
- ethanol + hydrogen peroxide <=> 2 H2O + acetaldehyde (EC 1.11.1.6; RXN66-1)
   enzyme: Catalase (EC 1.11.1.6), encoded by LMRG_01912
